Automatic matches of the figure's words to Mus musculus gene names (unchecked): Cyp2e1, oh, ci

Caption: Metabolic pathway of vinyl chloride and the impact on toxicity. Vinyl chloride is primarily metabolized to chloroethylene oxide by hepatic CYP2E1. The active metabolite undergoes rearrangement to chloroacetaldehyde or is metabolized to glycolaldehyde by epoxide hydrolase. Chloroacetaldehyde can be further converted to 2‐chloroethanol or metabolized to 2‐chloroacetic acid by aldehyde dehydrogenase. Glycolaldehyde as well as glutathione conjugates of chloroethylene oxide, chloroacetaldehyde, 2‐chloroethanol, and 2‐chloroacetic acid are inactive metabolites. Chloroethylene oxide and chloroacetaldehyde are the reactive intermediate metabolites, and their formation of DNA and protein adducts is closely related to the carcinogenic property of vinyl chloride. In addition to vinyl chloride, 2‐chloroethanol is involved in the enhanced susceptibility to liver injury by dysregulating glucose metabolism and inducing mitochondrial damage. Diet‐induced obesity or a high‐fat diet can sensitize the liver for injury induced by sub‐ppm levels of vinyl chloride. Alcohol and a high‐fat diet also enhance susceptibility to liver injury by inducing CYP2E1. Abbreviation: ER, endoplasmic reticulum.
Paper: Exposure to sub‐parts per million levels of vinyl chloride can increase the risk of developing liver injury. Ryoichi Fujiwara. Hepatol Commun. 2018 Mar;2(3):227-229. PMC5831025, F1
Pathway figure: Metabolic pathway of vinyl chloride and the impact on toxicity
